Organism: Desulforapulum autotrophicum (strain ATCC 43914 / DSM 3382 / VKM B-1955 / HRM2) (Desulfobacterium autotrophicum)

Sub-pathway: L-seryl-tRNA(Sec) from L-serine and tRNA(Sec)
Step 1 of 1: Serine--tRNA ligase, gene serS (HRM2_11070), UniProt C0QLD3, EC 6.1.1.11
  tRNA(Ser) + L-serine + ATP = L-seryl-tRNA(Ser) + AMP + diphosphate + H(+) [RHEA:12292]
  tRNA(Sec) + L-serine + ATP = L-seryl-tRNA(Sec) + AMP + diphosphate + H(+) [RHEA:42580]
  Location: Cytoplasm
  Evidence for the pathway: by sequence model

Pathway: selenocysteinyl-tRNA(Sec) biosynthesis (aminoacyl-trna biosynthesis) in Desulforapulum autotrophicum (strain ATCC 43914 / DSM 3382 / VKM B-1955 / HRM2) (Desulfobacterium autotrophicum).
